Relations of Homo sapiens ATP8B5P in Comparative Toxicogenomics Database, through Pathway Commons

ATP8B5P is affected by benzo[a]pyrene [PMID 30157460]; butanal [PMID 26079696]; cisplatin [PMID 27392435]; methapyrilene [PMID 30157460]; pentanal [PMID 26079696]; rotenone [PMID 29955902].